Organism: Homo sapiens
Source: GPCRdb, functional category of intercellular communication
Parent category: receptor

Members (3):
FSHR, LHCGR, TSHR

Category: class a rhodopsin protein glycoprotein hormone